Regulog: T-box(Met) - Clostridiaceae
Species: Clostridiaceae
Database: RegPrecise 3
Biological process: Amino acid metabolism
Effector: Met-tRNA
Regulator family: RF00230
Regulator type: RNA regulatory element
Genomes: Clostridium beijerincki NCIMB 8052 (1 genes); Clostridium perfringens ATCC 13124 (2 genes); Clostridium tetani E88 (1 genes); Clostridium acetobutylicum ATCC 824 (1 genes); Clostridium difficile 630 (1 genes); Clostridium sp. OhILAs (5 genes); Clostridium phytofermentans ISDg (1 genes); Clostridium novyi NT (1 genes); Clostridium cellulolyticum H10 (1 genes); Clostridium scindens ATCC 35704 (1 genes); Clostridium botulinum A str. ATCC 3502 (1 genes); Clostridium kluyveri DSM 555 (1 genes); Clostridium bartlettii DSM 16795 (1 genes); Clostridium butyricum 5521 (1 genes); Clostridium nexile DSM 1787 (1 genes); Clostridium hiranonis DSM 13275 (1 genes)

Regulated gene orthologs, most conserved first:
- metS (Methionyl-tRNA synthetase (EC 6.1.1.10)): 15 of 16 genomes (CPF_2847, CTC00243, CAC2991, CD3540, Clos_2662, null, NT01CX_0697, Ccel_1098, CLOSCI_03024, CBO0075, CKL_3766, CLOBAR_02505, CBY_2255, CLONEX_03592, CLOHIR_01636)
- metS3 (Methionyl-tRNA synthetase (EC 6.1.1.10)): 2 of 16 genomes (Cbei_3185, Clos_1001)
- metS2 (Methionyl-tRNA synthetase, clostridial paralog): 2 of 16 genomes (CPF_2846, Clos_1003)
- metN (Methionine ABC transporter ATP-binding protein): 1 of 16 genomes (Clos_0125)
- metP (Methionine ABC transporter permease protein): 1 of 16 genomes (Clos_0126)
